HBD
Type: protein
Organism: Homo sapiens
Identifier: P02042
Protein name: Hemoglobin subunit delta

Curated causal relations that act on it:
- NFE2 (Transcription factor NF-E2 45 kDa subunit) increases the expression of HBD by transcriptional regulation (indirect).
  Evidence (PMID 16287851; Mus musculus, erythroleukemia cell; Regulation of expression): NF-E2 is a transcription activator for the regulation of a number of erythroid- and megakaryocytic lineage-specific genes. Here we present evidence that the large subunit of mammalian NF-E2, p45, is sumoylated in vivo in human erythroid K562 cells. we demonstrated by stable transfection assay that only the wild-type p45, but not its mutant form p45 (K368R), could efficiently rescue β-globin gene expression in the p45-null, erythroid cell line CB3. These data together point to a model of mammalian β-like globin gene activation by sumoylated p45/NF-E2 in erythroid cells.